Curated chemical-gene interactions, Comparative Toxicogenomics Database (part 1 of 2)
Organism: Rattus norvegicus

The compound affects the methylation of gene:
- 2600a1a2, 2700097O09Rikl, 6430548M08Rikl, A2ml1, A4galt, Aacs, Aadacl2fm3, Aadacl3, Aadacl4fm3, Aak1, Aatf, Aatk, Abat, Abca1, Abca13, Abca17, Abca2, Abca4, Abca5, Abca6, Abca8a, Abcb11, Abcb1a, Abcb1b, Abcb9, Abcc12, Abcc2, Abcc3, Abcc4, Abcc6, Abcc8, Abcc9, Abcd3, Abcf2, Abcg1, Abcg3l1, Abcg3l3, Abcg3l4, Abcg4, Abhd12, Abhd4, Abhd6, Abi3bp, Abl2, Ablim1, Ablim2, Ablim3, Abo2, Abr, Abtb2, Abtb3, Acaa2, Acaca, Acacb, Acadl, Acan, Acap2, Acat2, Acbd3, Acbd5, Ace2, Acer2, Acer3, Ackr3, Acly, Acmsd, Aco1, Acot11, Acot12, Acot7, Acox3, Acoxl, Acp3, Acp7, Acsbg1, Acsf3, Acsl3, Acsl6, Acsm2, Acss2, Acss3, Acta1-ps2, Actn1, Actn2, Actr5, Actr6, Actrt2, Acvr1, Acvr1b, Acvr1c, Acvr2b, Acvrl1, Acyp2, Adad1, Adam10, Adam12, Adam18, Adam19, Adam2, Adam23, Adam32, Adam3, Adam5, Adam9, Adamts12, Adamts13, Adamts14, Adamts15, Adamts16, Adamts17, Adamts18, Adamts19, Adamts2, Adamts20, Adamts6, Adamts8, Adamts9, Adamtsl1, Adamtsl2, Adamtsl3, Adamtsl4, Adar, Adarb1, Adarb2, Adat2, Adck1, Adcy1, Adcy10, Adcy2, Adcy3, Adcy5, Adcy7, Adcy9, Add1, Add2, Add3, Adgb, Adgra2, Adgra3, Adgrb2, Adgrb3, Adgrd1, Adgre1, Adgre4, Adgrf1, Adgrf2, Adgrf4, Adgrf5, Adgrg3, Adgrg5 (PMID 35440735)
- Adgrg6, Adgrg7, Adgrl3, Adgrl4, Adgrv1, Adh6, Adh6a, Adipoq, Adipor2, Adk, Adnp, Adora1, Adora2a, Adra1a, Adss2, Aebp2, Afap1, Afap1l1, Afdn, Aff1, Aff2, Aff3, Afg1l, Afm, Aftph, Aga, Agap1, Agbl1, Agbl4, Agfg1, Aggf1, Agk, Agl, Agmo, Ago2, Agpat3, Agtpbp1, Agtr1a, Agxt2, Ahcy, Ahcyl2, Ahnak, Ahrr, Ahsp, Aicda, Aif1l, Aig1, Aimp1, Ajap1, Ak2-ps3, Ak4, Ak8, Ak9, Akain1, Akap1, Akap10, Akap12, Akap13, Akap6, Akap7, Akap9, Akirin1, Akr1a1, Akr1b15, Akr1b8-ps1, Akr1c12, Akr1c12l1, Akr1c8, Akr1d1, Akt3, Alcam, Aldh1a2, Aldh1l1, Aldh3a1, Aldh4a1, Aldh8a1, Aldoart2, Alg14, Alg6, Alg9, Alk, Allc, Alox12, Alox12e, Alox15, Alox5ap, Alpk1, Alpk2, Alpl, Als2cl, Alx4, Ambra1, Amd1, Amer3, Ammecr1, Amotl1, Ampd2, Ampd3, Amy1, Amz2, Anapc5, Angpt1, Angpt4, Ank1, Ank2, Ank3, Ankdd1b, Ankef1, Ankfy1, Ankrd1, Ankrd11, Ankrd12, Ankrd16, Ankrd17, Ankrd22, Ankrd26, Ankrd33b, Ankrd34c, Ankrd48, Ankrd44, Ankrd55, Ankrd6, Anks1a, Anks1b, Anks6, Anlnl1, Ano1, Ano2, Ano3, Ano4, Ano6, Anp32b, Anp32e, Anpep, Antxr1, Antxr2, Anxa13, Anxa2, Anxa4, Anxa5, Anxa8, Aopep, Aox3, Ap1ar, Ap1b1, Ap1g1, Ap1m2, Ap1s3, Ap2b1, Ap3b1 (PMID 35440735)
- Ap5s1, Apba1, Apba2, Apbb1ip, Apbb2, Apcdd1l, Aph1b, Api5, Apip, Aplf, Aplp2, Apod, Apoh, Apol3l1, App, Appl2, Aptx, Aqp3, Aqp7, Aqp9, Arap1, Arap2, Arap3, Arb2a, Areg, Arf3, Arfgef2, Arfgef3, Arfip1, Arglu1, Arhgap10, Arhgap12, Arhgap15, Arhgap20, Arhgap21, Arhgap22, Arhgap24, Arhgap25, Arhgap27, Arhgap28, Arhgap31, Arhgap32, Arhgap35, Arhgap39, Arhgap40, Arhgap42, Arhgap44, Arhgap5, Arhgap6, Arhgap8, Arhgdib, Arhgef10, Arhgef10l, Arhgef11, Arhgef12, Arhgef15, Arhgef16, Arhgef18, Arhgef19, Arhgef28, Arhgef3, Arhgef33, Arhgef37, Arhgef4, Arhgef40, Arhgef7, Arhgef9, Arid1a, Arid1b, Arid2, Arid3b, Arid4a, Arid5b, Arih1, Arih2, Ark2c, Ark2n, Arl13b, Arl14, Arl14epl, Arl15, Arl4d, Arl5b, Armc1, Armc12, Armc2, Armc8, Armc9, Armcx4, Armh1, Armh3, Arnt2, Arpp21, Arrb1, Arrdc4, Arsb, Arsg, Arsj, As3mt, Asb13, Asb18, Asb2, Asb4, Asb7, Asb8, Ascc1, Ascc2, Ascc3, Asgr1, Ash1l, Asic1, Asic2, Asic5, Asip, Pard3, Asns, Aspg, Asph, Asphd2, Asprv1, Ass1, Astn1, Astn2, Asxl3, Asz1, Atad1, Atad2, Atf6, Atg10, Atg2a, Atg5, Atg7, Atl2, Atm, Atoh8, Atox1, Atp10a, Atp10b, Atp10d, Atp11c, Atp12a, Atp13a3, Atp13a4, Atp1a2, Atp1a4, Atp1b1, Atp1b4, Atp2a3, Atp2b1, Atp2b2, Atp2b3 (PMID 35440735)
- Atp2c1, Atp2c2, Atp4a, Atp5mc2, Atp5mc2l2, Atp6ap2, Atp6v0a1, Atp6v0a4, Atp6v0d2, Atp6v1a, Atp6v1c1, Atp6v1e2, Atp6v1g1, Atp7b, Atp8a1, Atp8a2, Atp8b1, Atp8b3, Atp8b4, Atp9a, Atp9b, Atrnl1, Atrx, Atxn1, Atxn10, Atxn2, Atxn7, Atxn7l1, Atxn7l3b, Auh, Azin2, B2m, B3galt1, B3galt5, B3gat2, B3glct, B3gnt5, B4galnt3, B4galt1, Baalc, Bace1, Bace2, Bach1, Bach2, Bag3, Bahcc1, Bak1, Bambi, Bank1, Banp, Barx1, Barx2, Basp1, Bax-ps1, Baz2b, Bbox1, Bbs9, Bbx, Bcap29, Bcar3, Bcas1, Bcas3, Bcat1, Bcat2, Bche, Bckdhb, Bcl11a, Bcl11b, Bcl2, Bcl2l1, Bcl2l13, Bcl2l14, Bcl3, Bcl6, Bcl7a, Bcl7b, Bcl9, Bcl9l, Bclaf1, Bclaf3, Bcorl1, Bcr, Bdh1, Bdh2, Bdp1, Bean1, Becn2, Begain, Best3, Bet1, Bhlhe23, Bhmt, Bhmt2, Bicc1, Bicd1, Bicdl1, Bicra, Bid, Bin1, Bin2a, Birc6, Blk, Blm, Blnk, Bloc1s4, Bltp1, Bltp3a, Bltp3b, Bmp10, Bmp2k, Bmp5, Bmp6, Bmp7, Bmper, Bmpr1a, Bmpr1b, Bnc2, Bnip3-ps1, Boc, Bod1l1, Bola2, Bola2-ps4, Boll, Borcs5, Bphl, Bpi, Bpifc, Bptf, Brap, Brca1, Brd1, Brd10, Brd4, Brd8, Brdt, Brinp1, Brinp2, Brinp3, Brip1, Brpf3, Bsn, Bsph1, Bspry, Btaf1, Btbd1, Btbd16, Btbd7, Btbd8, Btbd9, Btc (PMID 35440735)
- Btd, Btf3l6, Btf3-ps1, Btnl9, Btrc, C10h5orf47, C11h3orf70, C13h1orf21, C15h14orf93, C16h10orf71, Clmb, C19h1orf198, C1d, C1galt1, C1h11orf24, C1h9orf85, C1qtnf2, C1qtnf6, C1rl, C1s-ps1, C20h6orf89, C2cd5, C2h4orf17, C2h5orf34, C3h9orf50, C4h2orf42, Fam194c, C5, C5h1orf141, C5h1orf159, C5h1orf87, C5h8orf34, C6, C7, C7h12orf42, C7h12orf56, C8b, Prmt2ip, C9, C9h6orf132, Cab39, Cab39l, Cabcoco1, Cabin1, Cables1, Cabp2, Cachd1, Cacna1a, Cacna1b, Cacna1c, Cacna1d, Cacna1e, Cacna1g, Cacna1h, Cacna1i, Cacna2d1, Cacna2d2, Cacna2d3, Cacna2d4, Cacnb2, Cacnb3, Cacnb4, Cacng1, Cacng2, Cacng3, Cacng4, Cacng5, Cacng6, Cadm1, Cadm2, Cadps, Cadps2, Cage1, Calb2, Calcr, Cald1, Calhm3, Calm1, Calm2-ps1, Caln1, Camk1d, Camk1g, Camk2a, Camk2b, Camk2d, Camk4, Camkk2, Camkmt, Camsap2, Camsap3, Camta1, Cand2, Cap1, Cap2, Capn11, Capn13, Capn3, Capn5, Capn8, Capn9, Caps2, Capzb, Ca10, Ca6, Ca7, Ca8, Card11, Card6, Carmil1, Cars2, Casp14, Casp7, Casp8, Casq2, Casr, Cast, Castor2, Casz1, Catsper2, Catsper3, Catsperb, Catsperd, Catspere, Cavin1, Cavin3, Cbfa2t2, Cbfa2t3, Cbl, Cblb, Cbln4, Cbr3, Cbs, Cbx7, Cby2, Cby3, Cc2d2a, Cc2d2b, Ccar1, Ccbe1, Cfap263, Ccdc121, Ccdc122, Ccdc126, Ccdc13, Ccdc14, Ccdc141, Ccdc144b, Ccdc146, Ccdc148, Ccdc149 (PMID 35440735)
- Ccdc15, Ccdc150, Ccdc170, Ccdc171, Ccdc175, Ccdc178, Ccdc18, Ccdc180, Ccdc181, Ccdc182, Ccdc185, Ccdc187, Ccdc190, Ccdc191, Ccdc196, Ccdc3, Ccdc33, Ccdc34, Ccdc40, Ccdc42, Ccdc50, Ccdc57, Ccdc6, Ccdc60, Ccdc68, Ccdc69, Ccdc73, Ccdc7b, Ccdc80, Ccdc81, Ccdc83, Ccdc85a, Ccdc85c, Ccdc88a, Ccdc88b, Ccdc88c, Ccdc91, Ccer1, Ccl24, Ccm2l, Ccn6, Ccna1, Ccnd2, Ccng2, Ccnjl, Ccny, Ccr4, Ccr7, Ccr8, Ccrl2, Ccser1, Cct3-ps2, Cct6a-ps11, Cd101, Cd109, Cd160, Cd163, Cd2, Cd200r1l, Cd209e, Cd244, Cd247, Cd274, Cd28, Cd2ap, Cd300c, Cd300c2l1, Cd300ld, Cd300ldl1, Cd300le, Cd300lg, Cd302, Cd34, Cd36, Cd40, Cd47, Cd53, Cd55, Cd6, Cd7, Cd70, Cd83, Cd86, Cd99l4, Cda, Cdadc1, Cdc14a, Cdc14b, Cdc25b, Cdc34-ps1, Cdc40, Cdc42bpa, Cdc42bpb, Cdc42se2, Cdc7, Cdca3l1, Cdcp2, Cdh1, Cdh10, Cdh11, Cdh12, Cdh13, Cdh15, Cdh17, Cdh18, Cdh2, Cdh20, Cdh22, Cdh23, Cdh26, Cdh4, Cdh5, Cdh6, Cdh7, Cdh8, Cdhr18, Cdin1, Cdk1, Cdk11bl1, Cdk12, Cdk14, Cdk17, Cdk18, Cdk19, Cdk5rap1, Cdk5rap2, Cdk5rap3, Cdk6, Cdk8, Cdkal1, Cdkl4, Cdkl5, Cdkn1a, Cdkn1b, Cdkn2a, Cdkn2aip, Cdon, Cdsn, Cdx2, Cdyl, Cdyl2, Cela3b, Celf2, Celf4, Celsr1, Cemip, Cemip2, Cenpa, Cenpe, Cenpf (PMID 35440735)
- Cep112, Cep126, Cep128, Cep15, Cep162, Cep164, Cep350, Cep57l1, Cep76, Cep78, Cep85l, Cer1, Cerk, Cerkl, Cers4, Cers6, Ces1d, Ces4a, Ces5a, Cfap161, Cfap206, Cfap221, Cfap251, Cfap43, Cfap44, Cfap46, Cfap47, Cfap54, Cfap57, Cfap58, Cfap61, Cfap74, Cfap77, Cfap97, Cfdp1, Cfl2, Cftr, Cgnl1, Champ1, Chat, Chchd3, Chchd5, Chchd6, Chd1, Chd1l, Chd2, Chd4, Chd5, Chd7, Chd8, Chd9, Chek2, Chgb, Chia, Chit1, Chm, Chmp3, Chmp4b, Chmp4c, Chn1, Chp1l1, Chp2, Chrdl1, Chrdl2, Chrm1, Chrm3, Chrna5, Chrna7, Chst1, Chst10, Chst11, Chst15, Chst3, Chst8, Chst9, Chsy3, Cib2, Cib4, Cibar1, Cibar2, Cidea, Ciita, Cilp, Cimip6, Cit, Ciz1, Ckap4, Ckmt2, Clasp1, Clasp2, Clca1, Clca2, Clca4, Clcn3, Cldn10, Cldn11, Cldn14, Cldn16, Cldn18, Cldn34c4, Clec10a, Clec16a, Clec19a, Clec2l, Clec2m, Clec4b2, Clhc1, Clic5, Clint1, Clip1, Clip2, Clip4, Clmn, Clmp, Clnk, Clock, Clpb, Clstn1, Clstn2, Clta, Cltc, Cltrn, Cluh, Clvs1, Clvs2, Clybl, Cmah, Cmip, Cmklr1, Cmklr2, Cmss1, Cmtm6, Cmtm8, Cmtr1, Cmya5, Cnbd1, Cnbd2, Cnga3, Cngb1, Cngb3, Cnih3, Cnmd, Cnnm2, Cnot1, Cnot2, Cnot6l, Cnr1, Cnst, Cntn1, Cntn3 (PMID 35440735)
- Cntn4, Cntn5, Cntn6, Cntnap2, Cntnap4, Cntnap5a, Cntnap5b, Cntnap5c, Cntrl, Coa6, Coa7, Cobll1, Cog2, Cog3, Col11a1, Col13a1, Col14a1, Col15a1, Col16a1, Col17a1, Col18a1, Col19a1, Col1a1, Col22a1, Col24a1, Col25a1, Col26a1, Col27a1, Col28a1, Col4a1, Col4a2, Col5a1, Col5a2, Col5a3, Col6a1, Col6a2, Col6a3, Col6a5, Col6a6, Col8a1, Col9a1, Colec10, Colec12, Colgalt2, Commd1, Commd9, Copg2, Cops2, Coq2, Coq3, Corin, Coro1c, Coro2b, Cotl1, Cox10, Cox4i2, Cox6c-ps1, Cox7b2, Cox7c, Cox8c, Cpa2, Cpa3, Cpa6, Mug6, Cpap, Cpb1, Cpe, Cpeb2, Cpeb3, Cpeb4, Cped1, Cpm, Cpne4, Cpne7, Cpne8, Cpox, Cpped1, Cpq, Cpsf2, Cpt1a, Cpxm1, Cpz, Cracd, Cracdl, Cracr2a, Crb1, Crb2, Crcp, Creb1, Creb3l2, Creb5, Crebbp, Crebl2, Creg2, Crhbp, Crhr1, Crhr2, Crim1, Crip2l2, Crispld1, Crispld2, Crk, Crp, Crppa, Crtac1, Crtam, Cry1, Cryaa, Crybb2, Crybg3, Cryga, Crygn, Cryl1, Cryz, Csad, Csf1, Csf3r, Csgalnact1, Csk, Csl1, Csmd1, Csmd2, Csmd3, Csnk1e, Csnk1g1, Csnk1g3, Csnk2a1, Csnk2a2, Cspg4b, Cspp1, Csrnp3, Csrp2, Csrp3, Cstb, Cstpp1, Ctdspl, Cthrc1, Ctif, Ctnna1, Ctnna2, Ctnna3, Ctnnbip1, Ctnnbl1, Ctnnd2, Ctps1, Ctrb1, Ctsb, Ctsc, Ctsg, Ctsll3 (PMID 35440735)
- Ctsq, Ctsr, Ctss, Ctu1, Ctxn3, Cux1, Cux2, Cuzd1, Cwh43, Cx3cr1, Cxcl14, Cxcl6, Cxcr5, Cyb561, Cyb5d2, Cyb5r4, Cyfip1, Cyfip2, Cygb, Cylc1, Cylc2, Cyp2b12, Cyp2b3, Cyp2c13, Cyp2c22, Cyp2c23, Cyp2c24, Cyp2c7, Cyp2f4, Cyp2s1, Cyp39a1, Cyp3a18, Cyp3a9, Cyp46a1, Cyp4a1, Cyp4a8-ps1, Cyp4f18, Cyp4f39, Cystm1, Cyth4, Cytip, Cyyr1, Da2-19, Daam1, Dab1, Dab2ip, Dach1, Dach2, Dact1, Dact2, Dag1, Dagla, Dao, Dapk1, Dapk2, Dapp1, Dars1, Daw1, Dazl, Dbh, Dbt, Dbx2, Dcaf4, Dcbld1, Dcc, Dcdc1-ps1, Dcdc2a, Dcdc2c, Dchs1, Dchs2, Dclk1, Dclk2, Dclk3, Dcps, Dct, Dctd, Dctn6, Dcun1d4, Dcx, Ddah1, Ddc, Ddhd1, Ddhd2, Ddi2, Ddo, Ddr1, Ddr2, Ddx1, Ddx18, Ddx25, Ddx39b, Ddx3x, Ddx3y, Ddx4, Ddx46, Ddx47, Ddx52, Ddx6, Ddx60, Dedd, Dedd2, Defa31, Defa8, Defal1, Defb1, DEFB12, Defb27, Defb43, Defb5, Defb51, Degs2, Dele1, Dennd1a, Dennd1b, Dennd2a, Dennd2b, Dennd4a, Dennd5b, Depdc1, Depdc1b, Desi2, Det1, Dgkb, Dgkg, Dgkh, Dgki, Dgkk, Dglucy, Dhrs2, Dhrs2l1, Dhrs7, Dhrs7b, Dhx29, Dhx34, Dhx8, Diaph2, Diaph3, Dicer1, Dio2, Dip2a, Dip2b, Dip2c, Dipk1a, Dipk1c, Dipk2b, Diras2, Dis3l, Dis3l2, Disc1, Disp1 (PMID 35440735)
- Dkc1, Dkk2, Dkk4, Dlc1, Dld, Dlec1, Dleu7, Dlg1, Dlg2, Dlg5, Dlgap1, Dlgap2, Dlgap3, Dlgap4, Dlk1, Dll1, Dlst, Dlx3, Dmbt1, Dmc1, Dmd, Dmp1, Dmxl1, Dmxl2, Dnaaf4, Dnaaf9, Dnah1, Dnah10, Dnah11, Dnah12, Dnah17, Dnah2, Dnah5, Dnah6, Dnah7, Dnah8, Dnah9, Dnai2, Dnai4, Dnai7, Dnaja2, Dnaja3, Dnajb14, Dnajc1, Dnajc10, Dnajc12, Dnajc13, Dnajc15, Dnajc16, Dnajc3, Dnajc6, Dnase2b, Dner, Dnhd1, Dnm1, Dnm3, Dnmbp, Dnmt1, Dntt, Doc2b, Dock1, Dock10, Dock2, Dock3, Dock4, Dock7, Dock8, Dock9, Dok5, Dok6, Dok7, Dop1a, Doxl2, Dpep2, Dpep3, Dpf3, Dpm3-ps1, Dpp10, Dpp6, Dppa5, Dpt, Dpy19l1, Dpy19l2, Dpy19l3, Dpyd, Dpys, Dpysl2, Dram1, Drd3, Drosha, Dsc2, Dsc3, Dscam, Dscaml1, Dsg4, Dsp, Dst, Dstyk, Dtd1, Dtd2, Dtna, Dtnb, Dtwd2, Dus2, Dusp10, Dusp16, Dusp2, Dusp22, Dusp23, Dusp4, Dusp5, Dym, Dync1h1, Dync1i1, Dync2h1, Dync2i1, Dynlrb2, Dyrk2, Dyrk3, Dysf, Dytn, Dzip1, Dzip1l, E2f2, E2f8, Eaf2, Ear1, Ears2l1, Ebag9, Ebf1, Ebf2, Ebf4, Ece1, Echdc2, Ecrg4, Ect2, Eda, Edar, Edem3, Edil3, Edn2, Ednra, Eef1a2, Eef1e1-ps2, Eefsec, Eeig2, Eepd1, Efcab11, EFCAB13, Drc8 (PMID 35440735)
- Efcab3, Efcab5, Efcab6, Efcab8, Efcc1, Efhb, Efhc2, Efna5, Efr3a, Efr3b, Eftud2, Egf, Egfem1, Egflam, Egln1, Egln3, Ehbp1, Ehd1, Ehd4, Ehhadh, Lbp, Ehmt1, Eif1l1, Eif1-ps8, Eif2ak3, Eif2ak4, Eif2d, Eif2s2, Eif3a, Eif4ebp1, Eif4g2, Eif4g2-ps2, Eif4g3, Eif5a2, Eif5b, Eif5b-ps1, Elapor2, Elavl2, Elavl3, Elavl4, Elf1, Elf2, Elf4, Elf5, Elmo1, Elmod1, Eln, Elovl2, Elovl6, Elp4, Emc2, Emcn, Emid1, Eml1, Eml2, Eml5, Eml6, En1, Enah, Enc1, Endod1, Engase, Eno1-ps1, Eno1-ps11, Enox1, Enpep, Enpp1, Enpp2, Enpp3, Enpp6, Entpd1, Entpd7, Entrep1, Entrep2, Eogt, Ep300, Epas1, Hlf, Epb41, Epb41l2, Epb41l3, Epb41l4a, Epb41l4b, Epc1, Epc2, Epcam, Epcip, Epg5, Epha1, Epha2, Epha3, Epha4, Epha5, Epha6, Epha7, Epha8, Ephb1, Ephb2, Ephb3, Ephb4, Ephx1, Ephx3, Epm2a, Eps15, Eps8, Eps8l2, Epsti1, Erbb4, Erc1, Erc2, Ercc5, Ercc6, Ercc6l2, Erg, Ergic1, Ergic2, Erich1, Erich2, Erich3, Erich6, Ermard, Ern1, Ero1a, Ero1b, Erp44, Esco2-ps1, Esr1, Esr2, Esrp1, Esrrb, Esrrg, Esyt2, Esyt3, Etfa, Etfbkmt, Etl4, Etnk1, Etnppl, Ets1, Etv5, Etv6, Eva1c, Evc2, Evi5, Evl, Exoc2, Exoc3, Exoc3l2, Exoc4, Exoc6, Exoc6b, Ext1 (PMID 35440735)
- Ext2, Extl3, Eya1, Eya2, Eya4, Ezr, F11, F13a1, F2r, F5, F8, Fa2h, Fads2, Fads2b, Faf1, Fam107a, Fam107b, Fam110b, Fam114a1, Fam114a1l1, Fam120a, Fam120b, Fam120c, Fam124a, Fam131c, Fam135a, Fam135b, Fam13a, Fam13b, Fam13c, Fam149a, Fam151b, Fam163a, Fam167a, Fam168a, Fam170a, Fam170b, Fam171a1, Fam174b, Fam178b, Fam184a, Fam186b, Fam187b, Fam20a, Fam20c, Fam220a, Fam222a, Fam222b, Fam227b, Fam228b, Fam234b, Fam3d, Fam53b, Fam76a, Fam78a, Fam81a, Fam81b, Sack1a, Fam89a, Fam8a1, Fam98a, Fam98b, Fam9b, Fanca, Fance, Fap, Far2, Farp1, Farp2, Fars2, Fas, Faslg, Fat1, Fat2, Fat3, Fat4, Faxc, Faxdc2, Fbh1, Fbln1, Fbln2, Fbln5, Fbln7, Fbn1, Fbn2, Fbrsl1, Fbxl13, Fbxl17, Fbxl18, Fbxl2, Fbxl7, Fbxo10, Fbxo11, Fbxo16, Fbxo2, Fbxo28, Fbxo3, Fbxo34, Fbxo36, Fbxo38, Fbxo43, Fbxo47, Fbxo48, Fbxo7, Fbxw11, Fbxw4, Fbxw7, Fcgbp, Fcgbpl1, Fchsd2, Fcnb, Fcrlb, Fcsk, Fer, Fer1l4, Fer1l5, Fer1l6, Fermt2, Fetub, Fez1, Fezf2, Ffar4, Fgd2, Fgd3, Fgd5, Fgd6, Fgf12, Fgf14, Fgf18, Fgf19, Fgf2, Fgf21, Fgf4, Fgf5, Fgf6, Fgf9, Fgfbp3, Fgfr1, Fgfr2, Fgfr3, Fgfr4, Fggy, Fgl1, Fh, Fhad1, Fhdc1, Fhip1a, Fhit, Fhl2, Fhod3 (PMID 35440735)
- Fibcd1, Fig4, Figla, Fign, Fignl2, Filip1, Fkbp5, Fkbp6, Fkbp9, Fktn, Flacc1, Flcn, Flnb, Flot2, Flrt2, Flrt3, Flt1, Flt3, Flt4, Fmn1, Fmn2, Fmnl2, Fmo6, Fn3krp, Fnbp1, Fnbp1l, Fndc1, Fndc3a, Fndc3b, Fndc3c1, Fnip1, Fntb, Focad, Foxa2, Foxb1, Foxi1, Foxi3, Foxj2, Foxn3, Foxo3, Foxo6, Foxp1, Foxp2, Foxp4, Foxq1, Fpgt, Fpr2, Fras1, Frem2, Frem3, Frg1-ps1, Frk, Frmd3, Frmd4a, Frmd4b, Frmd5, Frmd6, Frmpd1, Frmpd2, Frmpd4, Frrs1, Frs2, Fry, Fryl, Frzb, Fscn1, Fsd1l, Fshr, Fsip1, Fsip2l1, Fst, Fstl4, Fstl5, Ftl1l6, Ftl1l7, Fto, Fuca2, Fusl1, Fut8, Fut9, Fxr1, Fxyd6, Fyb1, Fyn, Fzd10, Fzd6, Gab1, Gabbr1, Gabbr2, Gabpa, Gabrb1, Gabrb2, Gabrb3, Gabrg3, Gabrp, Gadd45g, Gadl1, Gak, Gal3st1, Gal3st2, Gal3st3, Galc, Galk2, Galnt1, Galnt10, Galnt12, Galnt13, Galnt14, Galnt15, Galnt16, Galnt17, Galnt18, Galnt2, Galnt3, Galnt6, Galnt7, Galnt9, Galntl6, Galr1, Gan, Gap43, Gapdh-ps14, Gapt, Gapvd1, Garem1, Garin2, Garnl3, Gas1, Gas7, Drc4, Gask1a, Gata2, Gata3, Gata4, Gatm, Gbe1, Gbf1, Gbp5, Gc, Gcc2, Gch1, Gckr, Gclc, Gcm2, Gcnt1, Gcnt2, Gdap1, Gdap1l1, Gdf6, Gdf7 (PMID 35440735)
- Gdi2, Gdnf, Gdpd1, Gdpd4, Gdpd5, Gem, Gfod1, Gfpt2, Gfra1, Gfra3, Ggct, Ggh, Ggta1, Ghr, Gigyf2, Gins2, Gins4, Gipc2, Gipr, Git2, Gja1, Gjb4, Gjb5, Gjd4, Gkap1, Glb1, Glb1l2, Glce, Gldc, Gldn, Gli2, Glipr1l1, Glipr2, Glis1, Glis3, Glmn, Glo1, Glp1r, Glra2, Glra3, Glt1d1, Glt8d2, Glyatl1, Glyatl2, Gmds, Gmeb1, Gmeb2, Gmpr, Gna13, Gna14, Gnai1, Gnai3, Gnao1, Gnaq, Gnas, Gnat3, Gnb1l, Gne, Gng2, Gng7, Gnpda2, Gnptab, Golga3-ps1, Golga5, Golga7b, Golgb1, Golim4, Golm2, Golph3, Gon4l, Gopc, Gosr2, Got2, Gp2, Gp5, Gp6, Gpa33, Gpam, Gpatch1, Gpatch2, Gpc3, Gpc4, Gpc5, Gpc6, Gpcpd1, Gpd2, Gphn, Gpi, Gpm6a, Gpr12, Gpr132, Gpr137c, Gpr149, Gpr156, Gpr158, Gpr160, Gpr161, Gpr176, Gpr20, Gpr32, Gpr37, Gpr39, Gpr45, Gpr55, Gpr63, Gpr83, Gprc5a, Gpsm1, Gpx7, Gramd1b, Gramd1c, Gramd2b, Gramd4, Grap2, Grb14, Grb2, Greb1, Grem1, Grem2, Grhl1, Grhl2, Grhpr, Gria1, Gria2, Gria4, Grid1, Grid2, Grid2ip, Grifin, Grik1, Grik2, Grik3, Grik4, Grin1, Grin2a, Grin2b, Grin2d, Grip1, Grk1, Grk3, Grm1, Grm5, Grm7, Grm8, Grsf1, Grxcr1, Gsdmd, Gse1, Gsg1l, Gsn (PMID 35440735)
- Gsr, Gsta5, Gstcd, Gstm1, Gstm4, Gstp1, Gstt4, Qtman, Gtf2a1l, Gtf2e2, Gtf2f2, Gtf2i, Gtf2ird1, Gtf2ird2, Gtf3c1, Gtf3c3, Gtpbp10, Gtpbp4-ps3, Guca2b, Gucy1a1, Gucy1a2, Gucy1b1, Gucy2c, Gucy2e, Gucy2f, Gucy2g, Gulp1, Gypc, Gzma, Gzmbl3, Gzmk, Gzmn, H1f0, H2az2, Haao, Habp2, Hacd1, Hace1, Hacl1, Hal, Hand1, Hbe1, Hbs1l, Hcn1, Hcn4, Hcrtr1, Hcrtr2, Hdac2, Hdac4, Hdac7, Hdac9, Hddc2, Hdgfl3, Hdhd2, Heatr3, Heatr5a, Heatr5b, Hebp1, Heca, Hectd1, Hectd2, Hectd4, Hecw1, Hecw2, Heg1, Helz2, Hemgn, Hemk1, Hepacam, Hepacam2, Heph, Herc1, Herc2, Herc3, Herc6, Hes2, Hesx1, Hey2, Hfm1, Hgd, Hhat, Hhip, Hhipl1, Hhipl2, Hibch, Hif1an, Hif3a, Hint3, Hip1, Hipk2, Hivep1, Hivep2, Hivep3, Hk1, Hk2, Hlcs, Hltf, Hlx, Hmbox1, Hmcn1, Hmcn2, Hmg20a, Hmga1, Hmga2, Hmgb1-ps19, Hmgb1-ps2, Hmgb3l2, Hmgcll1, Hmgcr, Hmgn3, Hmgn5, Hmox2, Hmx1, Hnf1b, Hnf4a, Hnf4g, Hnrnpa1-ps1, Hnrnpa1-ps26, Hnrnpdl, Hnrnpf, Homer1, Homer2, Homez, Hook3, Hormad2, Hoxb1, Hpcal1, Hpn, Hpse, Hpse2, Hrct1, Hrg, Hrh1, Hrh4, Hs2st1, Hs3st2, Hs3st3a1, Hs3st4, Hs3st5, Hs6st1, Hs6st2, Hs6st3, Hsbp1, Hsd11b1, Hsd17b12, Hsd17b13, Hsd17b2, Hsd17b4, Hspa12a, Hspa4 (PMID 35440735)
- Hspb8, Hspbap1, Hspd1-ps20, Hspg2, Htr1d, Htr2a, Htr3a, Htr3b, Htr4, Htr7, Htra1, Htt, Hunk, Hyal5, Hycc1, Hydin, Hykk, Iars1, Iba57, Ibsp, Ica1, Ica1l, Ice1, Icos, Icoslg, Id4, Idh1, Idh2, Ido2, Ier3, Ier5l, Iffo2, Ifi27l2a, Ifi44l, Ifna1l1, Ifnar1, Ifnar2, Ifne, Ifngr2, Ifnlr1, Ifrd1, Ift140, Ift43, Ift52, Ift88, Iftap, Igbp1b, Igf1r, Igf2bp1, Zbp1, Igf2bp2, Igf2bp3, Igf2r, Igfbp2, Igfbp5, Igfbp7, Igfn1, Ighg1, Ighmbp2, Igsf11, Igsf21, Igsf3, Igsf9b, Ikzf1, Ikzf3, Ikzf5l1, Il10, Il12a, Il12b, Il13, Il15, Il15ra, Il16, Il17f, Il17rd, Il18rap, Il19, Il1r1, Il1r2, Il1rap, Il1rapl1, Il1rapl2, Il1rl1, Il1rl2, Il20ra, Il20rb, Il21r, Il22ra2, Il23r, Il2rb, Il31ra, Il33, Il36g, Il6st, Ildr1, Ildr2, Immp2l, Immt, Impa2, Impg1, Impg2, Inava, Ing3, Inhbb, Inhca, Inip, Ino80d, Inpp4a, Inpp4b, Inpp5a, Inpp5d, Insc, Insr, Insrr, Insyn1, Ints1, Ints10, Ints13, Ints6l, Ints9, Ipmk, Ipo5, Ipo9, Drc11, Iqce, Iqcf5, Iqch, Iqgap1, Iqgap2, Iqgap3, Iqsec1, Iqsec3, Irag1, Irak2, Irak3, Ireb2, Irf2, Irf4, Irf8, Irs2, Irx1, Irx6, Islr, Isoc2b, Itfg1, Itga1, Itga3, Itga5, Itga8, Itgae, Itgam (PMID 35440735)
- Itgav, Itgb2, Itgb3, Itgb3bp, Itgb4, Itgb5, Itgb6, Itgbl1, Itih2, Itk, Itpk1, Itpkb, Itpr1, Itpr2, Itpr3, Itprid1, Itpripl2, Itsn1, Ivd, Ivns1abp, Jade1, Jade2, Jade3, Jag1, Jak1, Jak2, Jakmip1, Jakmip2, Jakmip3, Jam2, Jarid2, Jazf1, Jdp2, Jhy, Jkampl, Jmjd1c, Jph2, Jph3, Jpt2l1, Jpx, Jup, Kalrn, Kank1, Kank2, Kat14, Kat6b, Katnal2, Kazn, Kbtbd12, Kbtbd3, Kcna1, Kcna4, Kcna5, Kcna6, Kcnab1, Kcnab2, Kcnb1, Kcnb2, Kcnc1, Kcnc2, Kcnc4, Kcnd2, Kcnd3, Kcne1, Kcng1, Kcng2, Kcnh1, Kcnh2, Rerg, Kcnh5, Kcnh7, Kcnh8, Kcnip1, Kcnip2, Kcnip4, Kcnj1, Kcnj10, Kcnj12, Kcnj15, Kcnj16, Kcnj2, Kcnj3, Kcnj4, Kcnj5, Kcnj6, Kcnk1, Kcnk10, Kcnk12, Kcnk13, Kcnk2, Kcnk3, Kcnk5, Kcnk9, Kcnma1, Kcnmb2, Kcnmb4, Kcnn3, Kcnq1, Kcnq2, Kcnq3, Kcnq4, Kcnq5, Kcns2, Kcnt1, Kcnt2, Kcnu1, Kcp, Kctd1, Kctd16, Kctd17, Kctd3, Kctd8, Kdelr2, Kdm1a, Kdm2a, Kdm2b, Kdm4b, Kdm5a, Kdm5b, Kdm6a, Kdsr, Keap1, Khdrbs2, Khdrbs3, Kiaa0825, Kiaa1210, Kiaa1328, Kiaa1549, Kiaa1671, Kiaa1755, Kiaa1958, Kiaa2012, Kics2, Kif11, Kif13a, Kif16b, Kif17, Kif1b, Kif1c, Kif20b, Kif21a, Kif26a, Kif26b, Kif28, Kif2a, Kif2b, Kif2c, Kif3b, Kif5a, Kif5c, Kif6 (PMID 35440735)
- Kif9, Kifap3, Kirrel1, Kirrel3, Kit, Kitlg, Kiz, Kl, Klc1, Klf12, Klf13, Klf17, Klf2, Klf5, Klf5-ps1, Klf6, Klf8, Klhl1, Klhl18, Klhl2, Klhl23, Klhl29, Klhl3, Klhl31, Klhl32, Klhl42, Klk13, Klk4, Klkb1, Klra1, Klra22, Klre1, Klrg1, Mafa, Klri1, Kmt2a, Kmt2c, Kmt5a, Kmt5al3, Kmt5b, Kndc1, Kng1, Kntc1, Kpna3, Kpna7, Kprp, Kras, Krcc1, Kremen1, Krt18, Krt23, Krt24, Krt25, Krt32, Krt6a-ps2, Krt71, Krt8, Krt80, Krt83, Krt85, Ksr1, Ksr2, Ktn1, Kyat1, Kyat3, Kynu, L1cam, L1td1, L3mbtl3, L3mbtl4, Lactbl1, Lama1, Lama2, Lama3, Lama4, Lama5, Lamb1, Lamc1, Lamc3, Lamp3, Lancl1, Lancl3, Laptm4b, Laptm5, Large1, Larp4b, Larp4-ps1, Lat, Lats1, Lbh, Lbhd2, Lclat1, Lcor, Lcorl, Lcp1, Lcp2, Ldb2, Ldb3, Ldc1, Ldha-ps30, Ldhb, Ldlr, Ldlrad3, Ldlrad4, Ldoc1, Lekr1, Leo1, Lgals3bp, Lgals7, Lgi1, Lgi2, Lgmn, Lgr4, Lgr5, Lgr6, Lgsn, Lhfpl2, Lhfpl4, Lhpp, Lhx2, Lhx4, Lhx9, Liat1, Lifr, Lima1, Limch1, Limd1, Limk1, Lims1, Lin28b, Lin52, Lin54, Lingo1, Lingo2, Lipa, Lipc, Lipg, Liph, Lipi, Lipk, Lix1, Llgl1, Lman1, Lmbrd1, Lmbrd2, Lmf1, Lmln, Lmna, Lmnb1, Lmntd1, Lmo1 (PMID 35440735)
- Lmo3, Lmo4, Lmo7, Lmtk2, Lmx1a, Lmx1b, Lnc012, Lnc081, Lnx1, Lnx2, Lonp2, Lonrf1, Lonrf2, Lox, Loxhd1, Lpar1, Lpar3, Lpcat1, Lpcat2, Lpcat3, Lpgat1, Lpin1, Lpl, Lpp, Lrba, Lrch1, Lrch2, Lrfn2, Lrfn3, Lrfn5, Lrguk, Lrif1, Lrig3, Lrit3, Lrp1, Lrp12, Lrp1b, Lrp2, Lrp3, Lrp4, Lrp5, Lrp6, Lrp8, Lrrc1, Lrrc15, Lrrc20, Lrrc30, Lrrc31, Lrrc49, Lrrc4b, Lrrc4c, Lrrc52, Lrrc55, Lrrc69, Lrrc7, Lrrc72, Lrrc74a, Lrrc8b, Lrrc8c, Lrrc8d, Lrrc9, Lrrd1, Lrrfip1, Lrriq4, Lrrk1, Lrrk2, Lrrn1, Lrrn2, Lrrtm4, Lrsam1, Lsamp, Lsm11, Lsm6, Lsp1, Lss, Lta4h, Ltbp1, Ltbp2, Ltbp4, Ltbr, Luc7l3, Lurap1l, Luzp2, Luzp4, Ly49s4, Ly49si2, Ly6h, Ly75, Ly86, Lyg1, Lyg2, Lyn, Lypd6, Lypd6b, Lyrm7, Lysmd4, Lyst, Lyz2, Lyzl4, Lzic, Lzts1, M1ap, M6pr, Mab21l3, Macc1, Macf1, Macir, Macrod2, Macroh2a1, Mad1l1, Madcam1, Maea, Mael, Mageb4, Magec2l1, Magi1, Magi2, Magi3, Mall, Malrd1, Malt1, Mamdc2, Maml2, Maml3, Man1a1, Man1a2, Man1c1, Man2a1, Manba, Manea, Mansc1, Map1b, Map2k4, Map2k5, Map2k6, Map3k1, Map3k13, Map3k19, Map3k2, Map3k20, Map3k4, Map3k5, Map3k7cl, Map4, Map4k3, Map4k4, Map7, Map7d1, Map9, Mapk10 (PMID 35440735)
- Mapk13, Mapk14, Mapk1ip1, Mapk4, Mapk6, Mapk8, Mapkapk2, Mapkapk3, Mapre2, Mapt, Marcks, Mark1, Mark2, Mark4, Marveld1, Marveld3, Mas1l, Mast2, Mast4, Matn4, Matr3, Mb21d2, Mbd2, Mbd3l2, Mbd5, Mbnl2, Mboat1, Mboat2, Mboat4, Mbp, Mbtd1, Mbtps1, Mc3r, Mcc, Mccc1, Mccc2, Mcee, Mcf2l, Mcm3ap, Mcm5, Mcoln2, Mcoln3, Mcph1, Mcpt4, Mctp1, Mctp2, Mcu, Mcur1, Mdfi, Mdfic, Mdga1, Mdga2, Mdh1b, Saxo6, Me1, Me2, Me3, Meaf6, Mecom, Med12l, Med13, Med13l, Med18, Med23, Med27, Med7, Mef2a, Mef2c, Mefv, Megf10, Megf11, Meig1, Meikin, Meiob, Meioc, Meis1, Meltf, Meox2, Mep1a, Mertk, Mest, Met, Metap1d, Metap2, Mettl14, Mettl15, Mettl16, Mettl21cl1, Mettl22, Mettl24, Mex3d, Mfap1al1, Mfap3l, Mfap5, Mfhas1, Mfng, Mfsd2a, Mfsd4b2, Mfsd4b3, Mfsd6, Mgat3, Mgat4a, Mgat4a-ps1, Mgat4c, Mgat4d, Mgat5, Mgat5b, Mgll, Mgmt, Mgst1, Mical3, Micall2, Mill2, Micu1, Micu2, Mid1, Mideas, Mier1, Mier2, Milr1, Mindy3, Mindy4, Minpp1, Mipep, Mipol1, Mir135a2, Mir148a, Mir184, Mir3102, Mir490, Mir873, Mitf, Mkln1, Mlh1, Mlip, Mllt1, Mllt10, Mlnr, Mlph, Mlxipl, Mmd, Mmd2, Mmgt2, Mmp12, Mmp15, Mmp17, Mmp19, Mmp2, Mmp20, Mmp24 (PMID 35440735)
- Mmp9, Mn1, Mns1, Mob3b, Mobp, Mocs1, Mog, Mogat2, Mon2, Morc1, Morc2, Morc2b, Morf4l2, Mov10l1, Mpdz, Mphosph6, Mpp1, Mpp2, Mpp3, Mpp7, Mpped1, Mpped2, Mras, Mrc1, Mrc2, Mrgprx2, Mrgprx3, Mroh2a, Mroh2b, Mroh4, Mroh7, Mroh8, Mroh9, Mrpl14, Mrpl17, Mrpl21, Mrpl23, Mrpl3, Mrpl4, Mrpl41l1, Mrps14, Mrps27, Mrps6, Mrtfa, Mrtfb, Ms4a10, Ms4a8, Msantd3, Msi2, Msl2, Msmb, Msn, Msr1, Msra, Msrb3, Mt2-ps1, Mta3, Mtbp, Mtcl1, Mtcl2, Mterf1, Mtf2, Mtfr2, Mthfd2l, Mthfs, Mtm1, Mtmr1, Mtmr3, Mtmr6, Mtmr7, Mtnr1a, Mtrr, Mtss1, Mttp, Mturn, Mtus1, Mtus2, Mtx2, Muc16, Muc17, Muc19, Muc4, Muc5ac, Muc5b, Mug2, Mul1, Mup5, Musk, Mvb12b, Mvk, Mxra7, Mybpc1, Mycbp2, Mycn, Myf5, Myh10, Myh14, Myh2, Myh3, Myh7, Myl10, Myl12b, Myl4, Myl6l2, Mylip, Mylk3, Mylk4, Mymk, Myo10, Myo15a, Myo16, Myo18a, Myo18b, Myo1b, Myo1d, Myo1e, Myo1h, Myo3b, Myo5a, Myo5b, Myo5c, Myo6, Myo7b, Myo9a, Myoc, Myocd, Myof, Myom1, Myom2, Myom3, Myrf, Myrfl, Myrip, Myt1l, Myzap, Mzt1, N4bp1, N4bp2, N4bp3, Hemk2, Naa35, Naaladl2, Nacc2, Nadk2, Naglt1, Nags, Naip6, Nalcn, Nalf1, Nans (PMID 35440735)

Compound: Dioxins (MeSH D004147)
